Mir1897 (MGI:MGI:3811407)
Organism: Mus musculus
Type: Gene Ontology causal activity model

Annotated activities:
- Mir1897 acts causally upstream of or within ossification [PMID 25751060]
- Mir1897 acts causally upstream of or within cellular response to phenylalanine [PMID 26822703]